# Coatomer subunit alpha (gene COPA, UniProt P40765, HMDBP13982); also called Alpha-coat protein, HEP-COP, Alpha-COP, HEPCOP

Organism: Canis lupus familiaris
Specific function: Xenin stimulates exocrine pancreatic secretion. It inhibits pentagastrin-stimulated secretion of acid, to induce exocrine pancreatic secretion and to affect small and large intestinal motility. In the gut, xenin interacts with the neurotensin receptor.

## Associated metabolites
Neurotensin; xenin

## Gene Ontology
Biological process: ER to Golgi vesicle-mediated transport; intracellular protein transport; intra-Golgi vesicle-mediated transport; retrograde vesicle-mediated transport, Golgi to endoplasmic reticulum
Cellular component: COPI vesicle coat
Molecular function: hormone activity

## References
PMID 8899805, PMID 2235681